RCAN1 (Homo sapiens): relations recorded in PhosphoSitePlus

RCAN1 has its phosphorylation controlled by DYRK1A [PMID 12809556, 16126726, 17081983, 19081932, 19413330, 19651622 and 22 more]; GSK3B [PMID 12809556, 16126726, 17081983, 19081932, 19651622, 19690332 and 20 more]; MAP3K3 [PMID 12809556, 16126726, 17081983, 19081932, 19413330, 19651622 and 22 more]; PRKACA [PMID 25753203].